plexin A
KEGG ortholog K06820
Symbol: PLXNA

## Pathways
- Axon guidance (map04360)
- IgSF CAM signaling (map04517)

## Diseases
- Dworschak-Punetha neurodevelopmental syndrome (H02688)

## Genes in model organisms
- Homo sapiens (human): PLXNA1, PLXNA2, PLXNA3, PLXNA4
- Mus musculus (house mouse): Plxna1, Plxna2, Plxna3, Plxna4
- Drosophila melanogaster (fruit fly): PlexA
- Caenorhabditis elegans (nematode): plx-2, plx-1
- Rattus norvegicus (rat): Plxna2, Plxna3, Plxna4, Plxna1
- Danio rerio (zebrafish): plxna4, plxna1b, plxna2, plxna3, plxna1a

## References
- Suto F et al. Identification and characterization of a novel mouse plexin, plexin-A4. Mech Dev 120:385-96 (2003) doi:10.1016/S0925-4773(02)00421-5
